MNXR155008: Transport of Malonyl Carnitine into Extra Cellular Space

Reaction: O-malonyl-D-carnitine (MNXM1363765) [side 1] = O-malonyl-D-carnitine (MNXM1363765) [side 2]
Mass and charge balanced. Transport between compartments.
Compounds:
- O-malonyl-D-carnitine (MNXM1363765; chebi:86047), C10H17NO6, charge 0, SMILES C[N+](C)(C)C[C@H](CC(=O)[O-])OC(=O)CC(=O)O

The same reaction in each source database:
- BiGG C3DCe (Transport of Malonyl Carnitine into Extra Cellular Space): Malonyl Carnitine [extracellular] = Malonyl Carnitine [cytosol]
- BiGG EX_c3dc_e (Exchange of Malonyl Carnitine): Malonyl Carnitine [model boundary] = Malonyl Carnitine [extracellular]
- VMH C3DCe: malonyl carnitine [cytosol] => malonyl carnitine [extracellular]
- VMH C3DCtr: malonyl carnitine [extracellular] => malonyl carnitine [cytosol]
